MNXR104178: Chondroitin 4-sulfotransferase, Golgi apparatus

Reaction: Chondroitin sulfate B (IdoA2S-GalNAc4S), precursor 4 (MNXM10939) + 3'-phosphoadenylyl sulfate (MNXM1104555) = Chondroitin sulfate B (IdoA2S-GalNAc4s), precursor 5 (MNXM10940) + adenosine 3',5'-bisphosphate (MNXM1103458)
Not balanced or not checked.

The same reaction in each source database:
- BiGG S4T6g (Chondroitin 4-sulfotransferase, Golgi apparatus): H+ + Chondroitin sulfate B (IdoA2S-GalNAc4s), precursor 5 + Adenosine 3',5'-bisphosphate = Chondroitin sulfate B (IdoA2S-GalNAc4S), precursor 4 + 3'-Phosphoadenylyl sulfate
